Ligand: EFNB4
Organism: Mus musculus

Receptors in cell-cell communication lists:
- Ephb2 (Ephrin type-B receptor 2): listed by Yuzwa 2016